ZNF80
Organism: Homo sapiens
Identifier: P51504
Protein name: Zinc finger protein 80

Regulation collected from pathway and interaction resources:
FOXP3 (Forkhead box protein P3) regulates transcription of ZNF80 [HTRIdb; PMID 20554955]

Intercellular roles and location: intracellular